Compound: 2-Phenylsuccinyl-CoA
KEGG compound C22495

Reactions:
Phenylsuccinate + Succinyl-CoA <=> 2-Phenylsuccinyl-CoA + Succinate (R12981, EC 2.8.3.28)
